Reaction: 2 reduced [adrenodoxin] + (1S)-1,23-dihydroxy-24,25,26,27-tetranorcalciol + O2 = 2 oxidized [adrenodoxin] + (1S)-1-hydroxy-23-oxo-24,25,26,27-tetranorcalciol + 2 H2O
Not balanced or not checked.

The same reaction in each source database:
- Rhea: (1S)-1,23-dihydroxy-24,25,26,27-tetranorcalciol + 2 reduced [adrenodoxin] + O2 + 2 H(+) = (1S)-1-hydroxy-23-oxo-24,25,26,27-tetranorcalciol + 2 oxidized [adrenodoxin] + 2 H2O

Names: vitamin D3 24-hydroxylase
EC numbers: 1.14.15.16 (vitamin D3 24-hydroxylase)
Source identifiers: Rhea 24984
MetaNetX MNXR166385
